Pathway figure: Mitochondria-targeted neuroprotective interventions for acute injury to the immature brain
Paper: Mitochondrial mechanisms of cell death and neuroprotection in pediatric ischemic and traumatic brain injury. Courtney L. Robertson, et al. Exp Neurol. ;218(2):371-380. PMC3096876, F2

Caption: Mitochondria-targeted neuroprotective interventions for acute injury to the immature brain. One common early trigger of neuronal injury following either cerebral ischemia or head trauma is an abnormal elevation of intracellular Ca2+, which if unabated, will directly lead to cellular necrosis through activation of degradative enzymes, e.g., phospholipases and proteases. Elevated Ca2+ can also induce delayed cell death by inducing mitochondrial metabolic dysfunction, e.g., through activation of the permeability transition pore (PTP), and by stimulation of activating enzymes that produce reactive O2 species (ROS), e.g., NADPH oxidase (NOX) and nitric oxide synthase (NOS). The ROS contribute to mitochondrial metabolic dysfunction, stimulate cellular inflammatory responses, e.g., microglial activation, and modify many different molecules throughout the cell including lipids, proteins, and DNA. DNA damage activates poly-ADP-ribose polymerase, which consumes NAD+, thus impairing energy metabolism. Pro-apoptotic molecular pathways, including those activated by inflammatory cytokines, lead to the release of mitochondrial apoptotic proteins, e.g., cytochrome c (Cyt c) and apoptosis-inducing factor (AIF). Calpain cleavage of molecules, e.g., AIF and Bid, also promotes the mitochondrial intrinsic pathway of apoptosis. Potentially neuroprotective interventions that target these pathways include the PTP inhibitor 2-aminoethoxydiphenyl borate (2-APB), the ATP-sensitive K+ channel opener diazoxide, normoxic resuscitation, the Nrf2 activator sulforaphane (SFP), calpain inhibitors, the PARP inhibitor 3-amino benzoamide (3ABA), estrogen, which induces Bcl2 expression, Bax inhibitors, and several agents that stimulate aerobic energy metabolism, including free carnitine and acetyl-l-carnitine, β-hydroxybutyrate (βOHB), NAD+ or its precursor nicotinamide, and pyruvate.
